One subsystem of OptFlux repository model iCce806, a genome-scale metabolic model of an organism that the file does not name: 16 reactions and 10 genes.

reaction | equation | compartment | EC | gene rule | PMID
Arginyl tRNA synthetase | L Arginine + ATP + tRNAArg HOX -> AMP + L Arginyl tRNAArg + Diphosphate | cytosol | 6.1.1.19 | cce_3576 | -
creatininase | Creatinine + H2O -> Creatine | cytosol | 3.5.2.10 | cce_1359 | -
3 hydroxy 1 pyrroline 5 carboxylate dehydrogenase | L 1 Pyrroline 3 hydroxy 5 carboxylate + 2 H2O + NAD+ -> L erythro 4 Hydroxyglutamate + H+ + Nicotinamide adenine dinucleotide reduced | cytosol | 1.5.1.12 | cce_1595 | -
L erythro 4 Hydroxyglutamate 2 oxoglutarate aminotransferase | 2 Oxoglutarate + L erythro 4 Hydroxyglutamate -> D 4 Hydroxy 2 oxoglutarate + L Glutamate | cytosol | 2.6.1.1 | (cce_1121) or (cce_2693) | -
glutamate 5 kinase | ATP + L Glutamate -> ADP + L Glutamate 5 phosphate | cytosol | 2.7.2.11 | cce_0594 | -
glutamate 5 semialdehyde dehydrogenase | L Glutamate 5 phosphate + H+ + Nicotinamide adenine dinucleotide phosphate reduced -> L Glutamate 5 semialdehyde + NADP+ + Phosphate | cytosol | 1.2.1.41 | (cce_2383) or (cce_0897) | -
L glutamate 5 semialdehyde dehydratase spontaneous | L Glutamate 5 semialdehyde <-> 1 Pyrroline 5 carboxylate + H2O + H+ | cytosol | - | - | -
1 pyrroline 5 carboxylate dehydrogenase | 1 Pyrroline 5 carboxylate + 2 H2O + NAD+ -> L Glutamate + H+ + Nicotinamide adenine dinucleotide reduced | cytosol | 1.5.1.12 | cce_1595 | -
1 pyrroline 5 carboxylate dehydrogenase NADP | 1 Pyrroline 5 carboxylate + 2 H2O + NADP+ -> L Glutamate + H+ + Nicotinamide adenine dinucleotide phosphate reduced | cytosol | 1.5.1.12 | cce_1595 | -
pyrroline 5 carboxylate reductase | 1 Pyrroline 5 carboxylate + 2 H+ + Nicotinamide adenine dinucleotide phosphate reduced -> NADP+ + L Proline | cytosol | 1.5.1.2 | cce_2615 | -
proline_oxidase | FAD + L Proline -> 1 Pyrroline 5 carboxylate + FADH2 + H+ | cytosol | 1.5.1.2 | cce_1595 | -
pyrroline 5 carboxylate reductase | 1 Pyrroline 5 carboxylate + 2 H+ + Nicotinamide adenine dinucleotide reduced -> NAD+ + L Proline | cytosol | 1.5.1.2 | cce_2615 | -
Prolyl tRNA synthetase | ATP + L Proline + tRNAPro HOX -> AMP + Diphosphate + L Prolyl tRNAPro | cytosol | 6.1.1.15 | cce_4460 | -
3 hydroxy 1 pyrroline 5 carboxylate dehydrogenase NADP | L 1 Pyrroline 3 hydroxy 5 carboxylate + 2 H2O + NADP+ -> L erythro 4 Hydroxyglutamate + H+ + Nicotinamide adenine dinucleotide phosphate reduced | cytosol | 1.5.1.12 | cce_1595 | -
L hydroxyproline reductase NAD | L 1 Pyrroline 3 hydroxy 5 carboxylate + 2 H+ + Nicotinamide adenine dinucleotide reduced -> trans 4 Hydroxy L proline + NAD+ | cytosol | 1.5.1.2 | cce_2615 | -
L hydroxyproline reductase NADP | L 1 Pyrroline 3 hydroxy 5 carboxylate + 2 H+ + Nicotinamide adenine dinucleotide phosphate reduced -> trans 4 Hydroxy L proline + NADP+ | cytosol | 1.5.1.2 | cce_2615 | -

Subsystem: Arginine and Proline Metabolism